One subsystem of OptFlux repository model iCyj826, a genome-scale metabolic model of an organism that the file does not name: 1 reaction and 1 gene.
The model file names no subsystems; reactions are grouped by the subsystem or pathway that their identifiers have in BiGG, VMH, KEGG or MetaCyc, so a group may be only a fragment of its pathway.

reaction | equation | compartment | EC | gene rule | PMID
rxn02896 | Isopenicillin N <-> Penicillin N | cytosol | 5.1.1.17 | Cyan7822_0165 | -

Subsystem: Penicillin and cephalosporin biosynthesis